Reaction class: C1a-C2a:*-*:C2c-C2c; C2c-C1c:*-*:C1a+C2c+C6a-C1a+C2c+C6a
KEGG reaction class RC00844 (atom-type changes at the reaction centre, the different atoms and the matched atoms)

## Substrate-product pairs
* 2,3-Dimethylmaleate / Methylitaconate

## Reactions
* Methylitaconate <=> 2,3-Dimethylmaleate (R03070)

## Pathways
* Nicotinate and nicotinamide metabolism (rn00760)
* Microbial metabolism in diverse environments (rn01120)

## Orthologs
* methylitaconate Delta-isomerase [EC:5.3.3.6] (K20451)
